A drug

Properties
- Formula: C25H25N5O4
- Exact mass: 459.1907
- Mol weight: 459.50

Efficacy
- Anticoagulant, Antithrombotic, Factor Xa inhibitor

Diseases
- Deep vein thrombosis

Targets
- F10a

Pathways of the targets
- Complement and coagulation cascades (hsa04610)

Networks
- Coagulation cascade (nt06514)

Metabolism
- Enzyme: CYP3A4, CYP3A5
- Transporter: ABCB1, ABCG2

Class
- Blood modifier agent
- DG01950  Antithrombotic agent
- DG01662  Factor Xa inhibitor
- DG03320  Direct oral anticoagulant (DOAC)
- Metabolizing enzyme substrate
- DG01633  CYP3A/CYP3A4 substrate
- DG02913  CYP3A4 substrate
- DG02925  CYP3A5 substrate
- Transporter substrate
- DG01665  ABCB1 substrate
- DG01913  ABCG2 substrate

This drug is Apixaban (JAN/USAN/INN).
KEGG drug D03213
Also called: Eliquis (TN)

Classification
- Anatomical Therapeutic Chemical (ATC) classification > B BLOOD AND BLOOD FORMING ORGANS > B01 ANTITHROMBOTIC AGENTS > B01A ANTITHROMBOTIC AGENTS > B01AF Direct factor Xa inhibitors > B01AF02 Apixaban
- USP drug classification > Blood Products and Modifiers > Anticoagulants > Factor Xa Inhibitors, Direct > Apixaban
- Therapeutic category of drugs in Japan > 3  Agents affecting metabolism > 33  Blood and body fluid agents > 333  Anticoagulants > 3339  Others
- Drug groups > Blood modifier agent > DG01950  Antithrombotic agent > DG01662  Factor Xa inhibitor
- Drug groups > Blood modifier agent > DG01950  Antithrombotic agent > DG03320  Direct oral anticoagulant (DOAC)
- Drug groups > Metabolizing enzyme substrate > DG01633  CYP3A/CYP3A4 substrate > DG02913  CYP3A4 substrate
- Drug groups > Metabolizing enzyme substrate > DG02925  CYP3A5 substrate
- Drug groups > Transporter substrate > DG01665  ABCB1 substrate
- Drug groups > Transporter substrate > DG01913  ABCG2 substrate
- Drug classes > Anticoagulant > DG03320  Direct oral anticoagulant (DOAC)
- Target-based classification of drugs > Peptidases and inhibitors > Serine peptidases > Chymotrypsin family > F10a
- New drug approvals in the USA [br08319.html] > New molecular entities and new therapeutic biological products
- New drug approvals in Europe [br08329.html] > European public assessment reports (EPAR) authorised medicine
- New drug approvals in Japan [br08318.html] > Drugs with new active ingredients
- New drug approvals in the USA, Europe and Japan [br08328.html] > Approval dates by FDA, EMA and PMDA
- Drug metabolizing enzymes and transporters [br08309.html] > Drug metabolizing enzymes
- Drug metabolizing enzymes and transporters [br08309.html] > Drug transporters

Comment
- Therapeutic category: 3339
- ATC code: B01AF02
- Product: D03213<JP/US>

Cross-references
- CAS: 503612-47-3
- PubChem: 17397366
- ChEBI: 72296
- PDB-CCD: GG2[PDBj]
- LigandBox: D03213
- NIKKAJI: J2.566.952E
